MNXR176177: DyP

Reaction: 3-[(4-amino-6-chloro-1,3,5-triazin-2-yl)amino]benzenesulfonate (MNXM1101915) + phthalate (MNXM1245) + 2,2'-disulfonyl azobenzene (MNXM1369172) = Reactive Blue 5 (MNXM732530) + H2O2 (MNXM732620)
Not balanced or not checked.
EC numbers: 1.11.1.19 (dye decolorizing peroxidase)

The same reaction in each source database:
- ModelSEED rxn22164 (DyP; DyP-type peroxidase; RXN-11813.c; Reactive-Blue-5:hydrogen-peroxide oxidoreductase; dye decolorizing peroxidase): H2O2 + Reactive Blue 5 = 4 H+ + Phthalate + 2,2'-disulfonyl azobenzene + 3-[(4-amino-6-chloro-1,3,5-triazin-2-yl)amino]benzenesulfonate
